creatine phosphate biosynthesis (MetaCyc pathway; reactions matched in BKMS-react)

1. ATP + creatine = ADP + phosphocreatine
   enzyme: creatine kinase (EC 2.7.3.2) [Homo sapiens CKB, CKM, CKMT2, CKMT1A; Mus musculus Ckb, Ckm, Ckmt2, Ckmt1]; taurocyamine kinase (EC 2.7.3.4)
   note: natural substrates
   ids: KEGG R01881; MetaCyc CREATINE-KINASE-RXN; SABIO-RK 1941; BRENDA BR47833
Gene names in square brackets are Swiss-Prot proteins with that EC number.